isopropyl palmitate
Mus musculus, Comparative Toxicogenomics Database, MeSH C005060

Interactions in context:
- [1-Methyl-3-isobutylxanthine co-treated with Dexamethasone co-treated with INS protein] results in increased abundance of isopropyl palmitate analog (PMID 26820058)
